Impact of periostin on cancer with regard to metastatic dissemination
Role of periostin in esophageal, gastric and colon cancer. Tadeusz Moniuszko, et al. Oncol Lett. 2016 Aug;12(2):783-787. PMC4950105, F1

Impact of periostin on cancer with regard to metastatic dissemination. (A) Interaction of periostin with integrins promotes migration, survival and proliferation of cells through activation of the phosphatidylinositol 3-kinase-Akt pathway, which leads to malignant transformation. (B) Periostin activates the canonical Wnt pathway; augmentation of this signal may additionally depend on mutation-related overexpression and co-stimulation with certain oncogenes. (C) Presence of periostin favors the transfer of cancer cells to sites of metastases. PKB, protein kinase B; LRP, low density lipoprotein receptor; DSH, Dishevlled; FRZ, frizzy; APC, adenomatous polyposis coli; GSK3, glycogen synthase kinase 3; ECM, extracellular matrix.
